Organism: Homo sapiens

Regulation collected from pathway and interaction resources:
- AR (Androgen receptor) regulates transcription of [this gene product] [HTRIdb; PMID 20610535]
- Binding partners, no direction known: MTREX [ELM, HINT; PMID 30842217]

Intercellular roles and location: intracellular

Target: NRDE2
Identifier: Q9H7Z3
Protein name: Nuclear exosome regulator NRDE2